Complex: SCF(TIR1) ubiquitin ligase complex, variant CUL2-RBX1B-ASK8
Organism: Arabidopsis thaliana
Complex Portal accession: CPX-1585
Also called: CRL1 complex; Cullin-RING Ligase 1 complex; Cullin-RING ubiquitin Ligase 1 complex; Cullin-Really Interesting New Gene E3 Ligase 1; Cullin-RING E3 ubiquitin ligase 1; SCF-TIR1 ubiquitin-ligase complex
Assembly: Heterotetramer

SCF-TIR1 is a member of the SCF (Skp1-Cullin-F-box) E3 ubiquitin ligase family, which catalyse the last step of ubiquitination cascade, promoting transfer of ubiquitin from an E2 enzyme to form a covalent bond with a substrate lysine. It perceives auxin signal and degrades Aux/IAA transcription repressors.

Properties: CUL2 is elongated and functions as a scaffold in the complex. ASK8 binds to the N-terminal region of CUL2 and acts as an adapter recruiting the F-box protein TIR1 which binds to indole-3-acetic acid (IAA) and the substrate, Aux/IAA transcription repressors. RBX1B binds to the C-terminal cullin-homology domain of CUL2 and recruits E2 enzyme. The leucine-rich repeat domain of TIR1 contains an inositol hexakisphosphate co-factor and recognizes auxin and the Aux/IAA polypeptide substrate through a single surface pocket. Anchored to the base of the TIR1 pocket, auxin binds to a partially promiscuous site. Docked on top of auxin, the Aux/IAA substrate peptide occupies the rest of the TIR1 pocket and completely encloses the hormone-binding site. By filling in a hydrophobic cavity at the protein interface, auxin enhances the TIR1-substrate interactions by acting as a molecular glue.

Gene Ontology: response to auxin (GO:0009733); SCF ubiquitin ligase complex (GO:0019005); auxin-activated signaling pathway (GO:0009734)

Components:
myo-inositol hexakisphosphate (CHEBI:17401), 1 copy
zinc(2+) (CHEBI:29105), 3 copies
TIR1 (Protein TRANSPORT INHIBITOR RESPONSE 1, UniProt Q570C0), 1 copy
ASK8 (SKP1-like protein 8, UniProt Q9LSY1), 1 copy
RBX1B (RING-box protein 1b, UniProt Q9M2B0), 1 copy
CUL2 (Cullin-2, UniProt Q9SRZ0), 1 copy

Ligands: indole-3-acetic acid (IAA) (CHEBI:16411)
EC: 2.3.2.27
Evidence: biological system reconstruction evidence based on inference from background scientific knowledge used in manual assertion (ECO:0005547)
References: PMID 21554755, PMID 17410169